# methoxymalonate biosynthesis acyl carrier protein
KEGG ortholog K16025
Symbol: asm14

## Pathways
Biosynthesis of ansamycins (map01051)
Type I polyketide structures (map01052)

## Functional classification
KEGG Orthology (KO) > Brite Hierarchies > Protein families: metabolism > Polyketide biosynthesis proteins
Polyketide biosynthesis proteins > Polyketide tailoring proteins > Others

## References
Wenzel SC et al. On the biosynthetic origin of methoxymalonyl-acyl carrier protein, the substrate for incorporation of "glycolate" units into ansamitocin and soraphen A. J Am Chem Soc 128:14325-36 (2006) PMID:17076505
Yu TW et al. The biosynthetic gene cluster of the maytansinoid antitumor agent ansamitocin from Actinosynnema pretiosum. Proc Natl Acad Sci U S A 99:7968-73 (2002) PMID:12060743
